SENP8 (SUMO/sentrin specific peptidase family member 8)
Signalling relations curated in SPIKE. Organism: Homo sapiens.

Interacts with: RPL11 [PMID 18274552]; NEDD8 (Y2H) [PMID 17145710]